Isoxaflutole: biotransformation pathway (enviPath, EAWAG-SOIL)

Under aerobic conditions isoxaflutole was rapidly degraded in soil, with an aerobic half-life between less than 1 and 14 days. The degradation of isoxaflutole predominantly proceeded via ring opening at the isoxazole heterocyclic ring system and rearrangement in the formation of the major (>10% AR) and predominant metabolite diketonitrile RPA 202248. The step can be induced by chemical and biotical processes. Diketonitrile degraded moderately fast further, with a half-life between 10 to 70 days. The biotic degradation of RPA 202248 resulted in the formation of benzoic acid RPA 203328 as a major metabolite. Benzoic acid RPA 203328 itself degraded with a variety of half-lives from less than 5 days to over 1000 days depending on the condition and study. Finally, metabolite RPA 205834 was observed at trace level in aerobic soil degradation tests. The degradation in aerobic soil was accompanied by formation of non-extractable residues (NER). The extent of mineralization was low under the conditions of the laboratory.